Reaction: ethanol + 1-O-(trans-cinnamoyl)-beta-D-glucose = D-glucose + Ethyl cinnamate
Mass and charge balanced.
Compounds:
- ethanol (MNXM1108092; chebi:16236), C2H6O, charge 0, SMILES CCO
- 1-O-(trans-cinnamoyl)-beta-D-glucose (MNXM1616; chebi:16279), C15H18O7, charge 0, SMILES O=C(/C=C/C1=CC=CC=C1)O[C@@H]1O[C@H](CO)[C@@H](O)[C@H](O)[C@H]1O
- D-glucose (MNXM1364061; chebi:4167), C6H12O6, charge 0, SMILES OC[C@H]1OC(O)[C@H](O)[C@@H](O)[C@@H]1O
- Ethyl cinnamate (MNXM727032; chebi:4895), C11H12O2, charge 0, SMILES CCOC(=O)/C=C/C1=CC=CC=C1

The same reaction in each source database:
- KEGG: trans-Cinnamoyl beta-D-glucoside + Ethanol <=> Ethyl cinnamate + D-Glucose
- ModelSEED: Ethanol + trans-Cinnamoyl beta-D-glucoside = D-Glucose + Ethyl cinnamate

Names: 1-O-trans-cinnamoyl-beta-D-glucopyranose:alcohol O-cinnamoyltransferase; 1-O-trans-Cinnamoyl-beta-D-glucopyranose:alcohol O-cinnamoyltransferase; R04410; alcohol O-cinnamoyltransferase
EC numbers: 2.3.1.152 (alcohol O-cinnamoyltransferase)
Source identifiers: KEGG R04410, ModelSEED rxn06684
MetaNetX MNXR108873
